XYL2 (SGD:S000004060)
Organism: Saccharomyces cerevisiae S288C
Type: Gene Ontology causal activity model

Annotated activities:
- XYL2 has D-xylulose reductase activity [direct assay: PMID 10486580]
- XYL2 acts in xylulose biosynthetic process [direct assay: PMID 10486580]
- XYL2 has zinc ion binding [automatically integrated combinatorial: PMID 30358795]